Care for patients with ADPKD-associated PLD
KDIGO 2025 ADPKD guideline: a commentary on diagnosis and management of hepatopancreatic manifestations by the ERA Working Group Genes & Kidney. Roman-Ulrich Müller, et al. Nephrol Dial Transplant. 2026 Jan;41(1). PMC12836103, F2

Pathway of care for patients with ADPKD-associated PLD. The liver should be examined in existing images of all ADPKD patients. Once PLD has been identified, the patient should be informed about this manifestation accompanied by obtaining information on potential PLD-associated symptoms. We suggest that patients with asymptomatic PLD should be invited for routine follow-up, e.g. after 2–3 years. All patients with symptomatic PLD should be referred to expert centres initiating structured assessment of symptoms, signs of malnutrition/sarcopenia and liver volume. These factors are the basis for individualized selection of treatment options in a shared decision-making process with the patient. In any case, further support involving psychologists, physiotherapy and dietary counselling may be needed. Created with biorender.com
